MNXR122232: sn-2 acyl-lipid omega-3 desaturase (ferredoxin)

Reaction: 2 a reduced ferredoxin [iron-sulfur] cluster (MNXM169) + 2 H(+) (MNXM1) + O2 (MNXM735438) + 1-(9Z,12Z-octadecadienoyl)-2-hexadecanoyl-3-beta-D-galactosyl-sn-glycerol (MNXM7974) = 2 an oxidized ferredoxin [iron-sulfur] cluster (MNXM178) + 1-(9Z,12Z,15Z-octadecatrienoyl)-2-hexadecanoyl-3-beta-D-galactosyl-sn-glycerol (MNXM9567) + 2 H2O (WATER)
Mass and charge balanced.
Compounds:
- a reduced ferredoxin [iron-sulfur] cluster (MNXM169; metacycM:Reduced-ferredoxins), Fe2S2*8, charge 1, SMILES [*][*][Fe+2]1([*][*])[S-2][Fe+3]([*][*])([*][*])[S-2]1
- H(+) (MNXM1; mnx:PROTON), H, charge 1, SMILES [H+]
- O2 (MNXM735438; chebi:15379), O2, charge 0, SMILES O=O
- 1-(9Z,12Z-octadecadienoyl)-2-hexadecanoyl-3-beta-D-galactosyl-sn-glycerol (MNXM7974; slm:000500531), C43H78O10, charge 0, SMILES CCCCC/C=C\C/C=C\CCCCCCCC(=O)OC[C@H](CO[C@@H]1O[C@H](CO)[C@H](O)[C@H](O)[C@H]1O)OC(=O)CCCCCCCCCCCCCCC
- an oxidized ferredoxin [iron-sulfur] cluster (MNXM178; metacycM:Oxidized-ferredoxins), Fe2S2*8, charge 2, SMILES [*][*][Fe+3]1([*][*])[S-2][Fe+3]([*][*])([*][*])[S-2]1
- 1-(9Z,12Z,15Z-octadecatrienoyl)-2-hexadecanoyl-3-beta-D-galactosyl-sn-glycerol (MNXM9567; slm:000500541), C43H76O10, charge 0, SMILES CC/C=C\C/C=C\C/C=C\CCCCCCCC(=O)OC[C@H](CO[C@@H]1O[C@H](CO)[C@H](O)[C@H](O)[C@H]1O)OC(=O)CCCCCCCCCCCCCCC
- H2O (WATER; mnx:WATER), H2O, charge 0, SMILES [H]O[H]
EC numbers: 1.14.19.35 (sn-2 acyl-lipid omega-3 desaturase (ferredoxin))

The same reaction in each source database:
- MetaCyc RXN-8295: 1-18:2-2-16:0-monogalactosyldiacylglycerol + dioxygen + 2 a reduced ferredoxin [iron-sulfur] cluster + 2 H+ => 1-18:3-2-16:0-monogalactosyldiacylglycerol + 2 H2O + 2 an oxidized ferredoxin [iron-sulfur] cluster
